Organism: Homo sapiens
Type: enzyme
Location: Melanosome; Endoplasmic reticulum membrane; Single-pass type I membrane protein
General function: Involved in dolichyl-diphosphooligosaccharide-protein glycotransferase activity
Specific function: Essential subunit of the N-oligosaccharyl transferase (OST) complex which catalyzes the transfer of a high mannose oligosaccharide from a lipid-linked oligosaccharide donor to an asparagine residue within an Asn-X-Ser/Thr consensus motif in nascent polypeptide chains.
Domains: Ribophorin_I (PF04597)

## Reactions
Dolichyl diphosphooligosaccharide + [protein]-L-asparagine = Dolichyl diphosphate + a glycoprotein with the oligosaccharide chain attached by N-beta-D-glycosyl linkage to a protein L-asparagine (experimental data)

## Pathways
N-Glycan biosynthesis (map00510); protein glycosylation; Protein processing in endoplasmic reticulum (map04141)

## Associated metabolites
Dolichyl diphosphate; L-Asparagine

## Gene Ontology
Biological process: translation; protein N-linked glycosylation via asparagine; post-translational protein modification; SRP-dependent cotranslational protein targeting to membrane
Cellular component: integral to membrane; rough endoplasmic reticulum; oligosaccharyltransferase complex; melanosome
Component: integral to membrane; cell part; organelle; membrane-bounded organelle; intracellular membrane-bounded organelle; membrane part; endoplasmic reticulum; intrinsic to membrane
Function: oligosaccharyl transferase activity; dolichyl-diphosphooligosaccharide-protein glycotransferase activity; transferase activity, transferring hexosyl groups; transferase activity; catalytic activity; transferase activity, transferring glycosyl groups
Molecular function: dolichyl-diphosphooligosaccharide-protein glycotransferase activity
Process: metabolic process; macromolecule metabolic process; macromolecule modification; protein modification process; protein amino acid glycosylation

## References
PMID 19159218, PMID 14702039, PMID 15489334, PMID 19608861, PMID 17081065, PMID 17974005, PMID 12643545, PMID 3034581, PMID 12887896, PMID 15835887

Protein: Dolichyl-diphosphooligosaccharide--protein glycosyltransferase subunit 1 (gene RPN1, UniProt P04843, HMDBP01589, locus 3q21.3); also called Dolichyl-diphosphooligosaccharide--protein glycosyltransferase 67 kDa subunit, RPN-I, Ribophorin I, Ribophorin-1